Androgen receptor (gene AR, UniProt P10275, HMDBP01624); also called Dihydrotestosterone receptor, Nuclear receptor subfamily 3 group C member 4

Organism: Homo sapiens
Type: enzyme
Location: Nucleus
General function: Involved in DNA binding
Specific function: Steroid hormone receptors are ligand-activated transcription factors that regulate eukaryotic gene expression and affect cellular proliferation and differentiation in target tissues. Transcription factor activity is modulated by bound coactivator and corepressor proteins. Transcription activation is down-regulated by NR0B2. Activated, but not phosphorylated, by HIPK3
Domains: Hormone_recep (PF00104), zf-C4 (PF00105), Androgen_recep (PF02166)

Associated metabolites
Androsterone (PMID 7591265); Androstenedione; Finasteride; Nandrolone; Dihydrotestosterone; Testosterone (PMID 17084172, 17086931, 17128417, 17202804, 17322500, 11752352); Levonorgestrel (PMID 14672731, 19836445, 19833195, 3139361); Spironolactone (PMID 18819053); Flutamide (PMID 10500149, 10752671, 10822172, 10879806, 11162924, 12231070, 11752352); Oxandrolone (PMID 11392377, 15219414, 17364004, 20230007, 11752352); Nilutamide (PMID 3071951, 3320565, 6374639, 11752352, 20541672, 12497048, 12497018, 12496872, 16986000); Fludrocortisone (PMID 11956172, 11906285); Drostanolone (PMID 3758193, 15351799, 11752352); Nandrolone phenpropionate (PMID 14663936, 14619588, 17405825, 14761877, 12760377, 11752352); Bicalutamide (PMID 10076535, 10500149, 10754148, 11931851, 12517791, 11752352); Fluoxymesterone (PMID 8119180, 2521824, 6439037, 17023534, 10077001, 11752352); Drospirenone (PMID 11024226); Testosterone Propionate (PMID 17084172, 17086931, 17128417, 17202804, 17322500, 12604714); Cyproterone (PMID 17139284, 17016423, 19463689, 15579329, 15483189); Methyltestosterone (PMID 17084172, 17086931, 17128417, 17202804, 17322500, 11752352); Nandrolone decanoate (PMID 18809391)

Gene Ontology
Component: nucleus; intracellular membrane-bounded organelle; membrane-bounded organelle; organelle
Function: sequence-specific dna binding; ion binding; lipid binding; receptor activity; steroid binding; ligand-dependent nuclear receptor activity; steroid hormone receptor activity; sequence-specific dna binding transcription factor activity; androgen receptor activity; nucleic acid binding; cation binding; metal ion binding; binding; transition metal ion binding; zinc ion binding; dna binding; signal transducer activity; molecular transducer activity
Process: regulation of transcription, dna-dependent; biological regulation; regulation of biological process; regulation of metabolic process; regulation of macromolecule metabolic process; regulation of gene expression; regulation of transcription

References
PMID 15489334, PMID 19369195, PMID 15772651, PMID 18451177, PMID 12415108, PMID 10383460, PMID 17494760, PMID 3216866, PMID 3174628, PMID 2911578, PMID 2594783, PMID 2342476, PMID 2293020, PMID 15634333, PMID 2917688, PMID 3353726, PMID 3377788, PMID 2546571, PMID 8413310, PMID 3353727, PMID 1775137, PMID 1561105, PMID 9096391, PMID 10332029, PMID 10075738, PMID 10400640, PMID 10625666, PMID 10930412, PMID 11121022, PMID 12361945, PMID 14609956, PMID 14664718, PMID 12612053, PMID 16027218, PMID 16051670, PMID 17045208, PMID 17550981, PMID 19345326, PMID 20501646, PMID 10840043, PMID 11906285, PMID 15525515, PMID 15563469, PMID 16129672, PMID 16641486, PMID 18007036, PMID 17311914, PMID 17591767, PMID 17711855, PMID 17911242, PMID 1458719, PMID 8339746, PMID 8240973, PMID 7937057, PMID 7626493, PMID 9016528, PMID 2260966, PMID 2082179, PMID 1856263, PMID 1999491, PMID 2010552, PMID 2062380, PMID 1609793, PMID 1424203, PMID 1426313, PMID 1487249, PMID 1307250, PMID 1569163, PMID 1464650, PMID 1430233, PMID 1562539, PMID 1316540, PMID 1480178, PMID 1303262, PMID 1631125, PMID 8213813, PMID 8224266, PMID 8103398, PMID 8281139, PMID 8281140, PMID 8325932, PMID 8325950, PMID 8097257, PMID 8096390, PMID 8274409, PMID 8446106, PMID 8145761, PMID 7511268, PMID 8292051, PMID 8187068, PMID 7910529, PMID 7909256, PMID 8205256, PMID 8033918, PMID 8162033, PMID 7981687, PMID 7981689, PMID 8126121, PMID 7962294, PMID 8040309, PMID 7929841, PMID 7993455, PMID 7970939, PMID 8830623, PMID 7712463, PMID 7641413, PMID 7671849, PMID 7633398, PMID 7537149, PMID 7581399, PMID 7591265, PMID 7673412, PMID 8530589, PMID 7649358, PMID 7723794, PMID 8723113, PMID 9816170, PMID 9039340, PMID 9001799, PMID 8824883, PMID 8550758, PMID 8626869, PMID 8768864, PMID 8823308, PMID 8918984, PMID 8683794, PMID 8647313, PMID 8809734, PMID 8628719, PMID 8827083, PMID 9106550, PMID 9000575, PMID 9196614, PMID 9160185, PMID 9007482, PMID 8990010, PMID 9438000, PMID 9184448, PMID 9255042, PMID 9329414, PMID 9252933, PMID 9328206, PMID 9302173, PMID 9544375, PMID 9698822, PMID 9788719, PMID 9610419, PMID 9856504, PMID 9554754, PMID 9554755, PMID 9543136, PMID 9768671, PMID 9851768, PMID 9627582, PMID 9607727, PMID 10470409, PMID 10363963, PMID 10502786, PMID 10571951, PMID 10221692, PMID 10404311, PMID 10022458, PMID 10629558, PMID 10569618, PMID 10543676, PMID 10221770, PMID 10598582, PMID 10590024, PMID 10458483, PMID 10092153, PMID 10706109, PMID 10690872, PMID 11587068, PMID 11231320, PMID 11744994, PMID 15902657, PMID 15851746, PMID 16595706